iSBO_1134: Nucleotide Salvage Pathway
Organism: Shigella boydii Sb227
133 reactions and 67 genes.

reaction | equation | compartment | EC | gene rule | PMID
23PDE2pp: 2',3'-cyclic-nucleotide phosphodiesterase (UMP) (periplasm) | 2',3'-Cyclic UMP + H2O -> 3 UMP + H+ | periplasm | 3.1.4.16 | cpdB | -
3NTD2pp: 3'-nucleotidase (UMP) (periplasm) | 3 UMP + H2O -> Phosphate + Uridine | periplasm | 3.1.3.6 | cpdB | -
23PDE4pp: 2',3'-cyclic-nucleotide phosphodiesterase (CMP) (periplasm) | 2',3'-Cyclic CMP + H2O -> 3 CMP + H+ | periplasm | 3.1.4.16 | cpdB | -
3NTD4pp: 3'-nucleotidase (CMP) (periplasm) | 3 CMP + H2O -> Cytidine + Phosphate | periplasm | 3.1.3.6 | cpdB | -
23PDE7pp: 2',3'-cyclic-nucleotide phosphodiesterase (AMP) (periplasm) | 2',3'-Cyclic AMP + H2O -> 3 AMP + H+ | periplasm | 3.1.4.16 | cpdB | -
3NTD7pp: 3'-nucleotidase (AMP) (periplasm) | 3 AMP + H2O -> Adenosine + Phosphate | periplasm | 3.1.3.6 | cpdB | -
23PDE9pp: 2',3'-cyclic-nucleotide phosphodiesterase (GMP) (periplasm) | 2',3'-Cyclic GMP + H2O -> Guanosine 3 phosphate + H+ | periplasm | 3.1.4.16 | cpdB | -
3NTD9pp: 3'-nucleotidase (GMP) (periplasm) | Guanosine 3 phosphate + H2O -> Guanosine + Phosphate | periplasm | 3.1.3.6 | cpdB | -
ADK1: Adenylate kinase | AMP + ATP <-> 2 ADP | cytosol | 2.7.4.3 | adk | -
ADK3: Adentylate kinase (GTP) | AMP + GTP <-> ADP + GDP | cytosol | 2.7.4.10, 2.7.4.4 | adk | -
ADNCYC: Adenylate cyclase | ATP -> CAMP + Diphosphate | cytosol | 4.6.1.1 | cyaA | -
PDE1: 3',5'-cyclic-nucleotide phosphodiesterase | CAMP + H2O -> AMP + H+ | cytosol | 3.1.4.53, 3.1.4.17 | SBO_1568 | -
ADPRDP: ADPribose diphosphatase | ADPribose + H2O -> AMP + 2 H+ + Alpha-D-Ribose 5-phosphate | cytosol | 3.6.1.13 | yrfE or yqiE | -
AP4AS: Ap4A synthetase | 2 ATP + H+ -> P1,P4-Bis(5'-adenosyl) tetraphosphate + Diphosphate | cytosol | 2.7.7 | lysS | -
AP4AH: Ap4A hydrolase | P1,P4-Bis(5'-adenosyl) tetraphosphate + H2O -> 2 ADP + 2 H+ | cytosol | 3.6.1.41 | apaH | -
AP5AH: Ap5A hydrolase | P1,P5-Bis(5'-adenosyl) pentaphosphate + H2O -> ADP + ATP + 2 H+ | cytosol | 3.6.1.61 | apaH | -
CBMD: Carbamate deaminase | Carbamate + 2 H+ -> CO2 + Ammonium | cytosol | 4.2.1.104, 3.5.1.110 | none (spontaneous) | -
ATPHs: ATP amine hydrolysis (spontaneous) | ATP + H2O + H+ -> ITP + Ammonium | cytosol | 3.5.4.17, 3.5.4.18 | none (spontaneous) | -
ADK4: Adentylate kinase (ITP) | AMP + ITP <-> ADP + IDP | cytosol | - | adk | -
NTP10: Nucleoside-triphosphatase (ITP) | H2O + ITP -> H+ + IDP + Phosphate | cytosol | 3.6.1.5 | yjeQ or yjjX | -
NTPP9: Nucleoside triphosphate pyrophosphorylase (itp) | H2O + ITP -> H+ + IMP + Diphosphate | cytosol | 3.6.1.8, 3.6.1.-, 3.6.1.9 | yggV | -
NTD11: 5'-nucleotidase (IMP) | H2O + IMP -> Inosine + Phosphate | cytosol | 3.1.3.5, 3.1.3.99 | surE | -
INSH: Inosine hydrolase | H2O + Inosine -> Hypoxanthine + D-Ribose | cytosol | 3.2.2.8, 3.2.2.2, 3.2.2.1 | yaaF | -
HXAND: Hypoxanthine dehydrogenase | H2O + Hypoxanthine + NAD+ -> H+ + NADH + Xanthine | cytosol | 1.17.1.4 | SBO_3119 and ygeT and SBO_3117 | -
XAND: Xanthine dehydrogenase | H2O + NAD+ + Xanthine -> H+ + NADH + Urate | cytosol | 1.17.1.4 | SBO_3119 and ygeT and SBO_3117 | -
XPPT: Xanthine phosphoribosyltransferase | 5-Phospho-alpha-D-ribose 1-diphosphate + Xanthine -> Diphosphate + Xanthosine 5'-phosphate | cytosol | 2.4.2.8, 2.4.2.22 | gpt | -
NTD10: 5'-nucleotidase (XMP) | H2O + Xanthosine 5'-phosphate -> Phosphate + Xanthosine | cytosol | 3.1.3.5 | surE | -
XTSNH: Xanthosine hydrolase | H2O + Xanthosine -> D-Ribose + Xanthine | cytosol | 3.2.2.1 | yaaF | -
PUNP7: Purine-nucleoside phosphorylase (Xanthosine) | Phosphate + Xanthosine <-> Alpha-D-Ribose 1-phosphate + Xanthine | cytosol | 2.4.2.1, 2.4.2.- | xapA | -
PUNP1: Purine-nucleoside phosphorylase (Adenosine) | Adenosine + Phosphate <-> Adenine + Alpha-D-Ribose 1-phosphate | cytosol | 2.4.2.1 | deoD | -
ADD: Adenine deaminase | Adenine + H2O + H+ -> Hypoxanthine + Ammonium | cytosol | 3.5.4.2 | yicP | -
HXPRT: Hypoxanthine phosphoribosyltransferase (Hypoxanthine) | Hypoxanthine + 5-Phospho-alpha-D-ribose 1-diphosphate -> IMP + Diphosphate | cytosol | 2.4.2.8 | gpt or hpt | -
PUNP5: Purine-nucleoside phosphorylase (Inosine) | Inosine + Phosphate <-> Hypoxanthine + Alpha-D-Ribose 1-phosphate | cytosol | 2.4.2.15, 2.4.2.1 | deoD | -
PUNP6: Purine-nucleoside phosphorylase (Deoxyinosine) | Deoxyinosine + Phosphate <-> 2-Deoxy-D-ribose 1-phosphate + Hypoxanthine | cytosol | 2.4.2.1, 2.4.2.4 | deoD | -
DURIPP: Deoxyuridine phosphorylase | Deoxyuridine + Phosphate <-> 2-Deoxy-D-ribose 1-phosphate + Uracil | cytosol | 2.4.2.3, 2.4.2.1, 2.4.2.4, 2.4.2.2 | deoA or deoD | -
PUNP2: Purine-nucleoside phosphorylase (Deoxyadenosine) | Deoxyadenosine + Phosphate <-> 2-Deoxy-D-ribose 1-phosphate + Adenine | cytosol | 2.4.2.1 | deoD | -
PUNP4: Purine-nucleoside phosphorylase (Deoxyguanosine) | Deoxyguanosine + Phosphate <-> 2-Deoxy-D-ribose 1-phosphate + Guanine | cytosol | 2.4.2.1, 2.4.2.4 | deoD | -
TMDPP: Thymidine phosphorylase | Phosphate + Thymidine <-> 2-Deoxy-D-ribose 1-phosphate + Thymine | cytosol | 2.4.2.4, 2.4.2.2 | deoA | -
GUAPRT: Guanine phosphoribosyltransferase | Guanine + 5-Phospho-alpha-D-ribose 1-diphosphate -> GMP + Diphosphate | cytosol | 2.4.2.8, 2.4.2.7, 2.4.2.22 | gpt or hpt | -
GK1: Guanylate kinase (GMP:ATP) | ATP + GMP <-> ADP + GDP | cytosol | 2.7.4.8 | gmk | -
NTD9: 5'-nucleotidase (GMP) | GMP + H2O -> Guanosine + Phosphate | cytosol | 3.1.3.5 | surE | -
GSNK: Guanosine kinase | ATP + Guanosine -> ADP + GMP + H+ | cytosol | 2.7.1.73 | gsk | -
PUNP3: Purine-nucleoside phosphorylase (Guanosine) | Guanosine + Phosphate <-> Guanine + Alpha-D-Ribose 1-phosphate | cytosol | 2.4.2.15, 2.4.2.1 | deoD | -
PYNP2r: Pyrimidine-nucleoside phosphorylase (uracil) | Phosphate + Uridine <-> Alpha-D-Ribose 1-phosphate + Uracil | cytosol | 2.4.2.3, 2.4.2.2 | udp | -
DURADx: Dihydrouracil dehydrogenase (NAD) | 5,6-dihydrouracil + NAD+ <-> H+ + NADH + Uracil | cytosol | 1.3.1.1 | preA and SBO_0995 | -
UPPRT: Uracil phosphoribosyltransferase | 5-Phospho-alpha-D-ribose 1-diphosphate + Uracil -> Diphosphate + UMP | cytosol | 2.4.2.9 | upp | -
NTD2: 5'-nucleotidase (UMP) | H2O + UMP -> Phosphate + Uridine | cytosol | 3.1.3.5 | surE or yjjG | -
URIK2: Uridine kinase (GTP:Uridine) | GTP + Uridine -> GDP + H+ + UMP | cytosol | 2.7.1.48 | udk | -
UMPK: UMP kinase | ATP + UMP <-> ADP + UDP | cytosol | 2.7.4.4, 2.7.4.22, 2.7.4.14 | cmk or pyrH | -
ADPT: Adenine phosphoribosyltransferase | Adenine + 5-Phospho-alpha-D-ribose 1-diphosphate -> AMP + Diphosphate | cytosol | 2.4.2.8, 2.4.2.7 | apt | -
INSK: Insosine kinase | ATP + Inosine -> ADP + H+ + IMP | cytosol | 2.7.1.73 | gsk | -
CMPN: CMP nucleosidase | CMP + H2O -> Cytosine + Alpha-D-Ribose 5-phosphate | cytosol | 3.2.2.10 | - | -
CYTK1: Cytidylate kinase (CMP) | ATP + CMP <-> ADP + CDP | cytosol | 2.7.4.25, 2.7.4.14 | cmk | -
NDPK3: Nucleoside-diphosphate kinase (ATP:CDP) | ATP + CDP <-> ADP + CTP | cytosol | 2.7.4.6 | ndk or adk | -
NTP5: Nucleoside-triphosphatase (CTP) | CTP + H2O -> CDP + H+ + Phosphate | cytosol | 3.6.1.5, 3.6.1.15 | yjeQ | -
RNDR3: Ribonucleoside-diphosphate reductase (CDP) | CDP + Reduced thioredoxin -> DCDP + H2O + Oxidized thioredoxin | cytosol | 1.17.4.1 | ((nrdA and nrdB) and trxA) or ((nrdA and nrdB) and trxC) | -
CYTK2: Cytidylate kinase (dCMP) | ATP + DCMP <-> ADP + DCDP | cytosol | 2.7.4.13, 2.7.4.14, 2.7.4.25 | cmk | -
NDPK7: Nucleoside-diphosphate kinase (ATP:dCDP) | ATP + DCDP <-> ADP + DCTP | cytosol | 2.7.4.6 | adk or ndk | -
DCTPD: DCTP deaminase | DCTP + H2O + H+ -> DUTP + Ammonium | cytosol | 3.5.4.13 | dcd | -
DUTPDP: DUTP diphosphatase | DUTP + H2O -> DUMP + H+ + Diphosphate | cytosol | 3.6.1.-, 3.6.1.23, 3.6.1.9 | dut | -
NTD1: 5'-nucleotidase (dUMP) | DUMP + H2O -> Deoxyuridine + Phosphate | cytosol | 3.1.3.5, 3.1.3.89 | yfbR or surE or yjjG | -
DURIK1: Deoxyuridine kinase (ATP:Deoxyuridine) | ATP + Deoxyuridine -> ADP + DUMP + H+ | cytosol | 2.7.1.145, 2.7.1.21 | tdk | -
TMDS: Thymidylate synthase | DUMP + 5,10-Methylenetetrahydrofolate -> 7,8-Dihydrofolate + DTMP | cytosol | 2.1.1.45 | thyA | -
DTMPK: DTMP kinase | ATP + DTMP <-> ADP + DTDP | cytosol | 2.7.4.13, 2.7.4.12, 2.7.4.9 | tmk | -
NDPK4: Nucleoside-diphosphate kinase (ATP:dTDP) | ATP + DTDP <-> ADP + DTTP | cytosol | 2.7.4.6 | adk or ndk | -
NTPP7: Nucleoside triphosphate pyrophosphorylase (dttp) | DTTP + H2O -> DTMP + H+ + Diphosphate | cytosol | 3.6.1.19, 3.6.1.9 | mazG | -
NTD5: 5'-nucleotidase (dTMP) | DTMP + H2O -> Phosphate + Thymidine | cytosol | 3.1.3.35, 3.1.3.89, 3.1.3.5 | yfbR or surE or yjjG | -
TMDK1: Thymidine kinase (ATP:thymidine) | ATP + Thymidine -> ADP + DTMP + H+ | cytosol | 2.7.1.145, 2.7.1.21 | tdk | -
URIDK2r: Uridylate kinase (dUMP) | ATP + DUMP <-> ADP + DUDP | cytosol | 2.7.4.13, 2.7.4.4, 2.7.4.9 | pyrH | -
NDPK6: Nucleoside-diphosphate kinase (ATP:dUDP) | ATP + DUDP <-> ADP + DUTP | cytosol | 2.7.4.6 | ndk or adk | -
NTPP3: Nucleoside triphosphate pyrophosphorylase (dctp) | DCTP + H2O -> DCMP + H+ + Diphosphate | cytosol | 3.6.1.9, 3.6.1.12, 3.6.1.65 | mazG or SBO_1330 | -
NTD3: 5'-nucleotidase (dCMP) | DCMP + H2O -> Deoxycytidine + Phosphate | cytosol | 3.1.3.5, 3.1.3.89 | surE or yfbR | -
DCYTD: Deoxycytidine deaminase | Deoxycytidine + H2O + H+ -> Deoxyuridine + Ammonium | cytosol | 3.5.4.5 | cdd | -
RNDR3b: Ribonucleoside-diphosphate reductase (CDP) (glutaredoxin) | CDP + Glutaredoxin (reduced) -> DCDP + Glutaredoxin (oxidized) + H2O | cytosol | - | (grxA and (nrdE and nrdF)) or (grxC and (nrdE and nrdF)) or (ydhD and (nrdE and nrdF)) or (grxB and (nrdE and nrdF)) | -
NTPP4: Nucleoside triphosphate pyrophosphorylase (ctp) | CTP + H2O -> CMP + H+ + Diphosphate | cytosol | 3.6.1.8, 3.6.1.9, 3.6.1.65 | SBO_1330 or mazG | -
RNTR3c2: Ribonucleoside-triphosphate reductase (CTP) (flavodoxin) | CTP + 2 Flavodoxin reduced + 2 H+ -> DCTP + 2 Flavodoxin semi oxidized + H2O | cytosol | - | (fldA and fpr and nrdD and nrdG) or (fldB and fpr and nrdD and nrdG) or (fldA and nrdD) or (fldB and nrdD) | -
GP4GH: Gp4G hydrolase | P1,P4-Bis(5'-guanosyl) tetraphosphate + H2O -> 2 GDP + 2 H+ | cytosol | - | apaH | -
GTPHs: GTP amine hydrolysis (spontaneous) | GTP + H2O + H+ -> Ammonium + XTP | cytosol | - | none (spontaneous) | -
NTP12: Nucleoside-triphosphatase (XTP) | H2O + XTP -> H+ + Phosphate + XDP | cytosol | 3.6.1 | yjjX | -
NTPP11: Nucleoside triphosphate pyrophosphorylase (xtp) | H2O + XTP -> H+ + Diphosphate + Xanthosine 5'-phosphate | cytosol | 3.6.1.66, 3.6.1.- | yggV | -
GUACYC: Guanylate cyclase | GTP -> 3',5'-Cyclic GMP + Diphosphate | cytosol | 4.6.1.2, 4.6.1.1 | - | -
PDE4: 3',5'-cyclic-nucleotide phosphodiesterase | 3',5'-Cyclic GMP + H2O -> GMP + H+ | cytosol | 3.1.4.35, 3.1.4.17 | SBO_1568 | -
MSAR: Malonic semialdehyde reductase | H+ + Malonate semialdehyde + NADPH -> 3-Hydroxypropanoate + NADP+ | cytosol | 1.1.1.298, 1.1.1.- | ydfG | -
NDPK1: Nucleoside-diphosphate kinase (ATP:GDP) | ATP + GDP <-> ADP + GTP | cytosol | 2.7.4.6 | adk or ndk | -
NDPK2: Nucleoside-diphosphate kinase (ATP:UDP) | ATP + UDP <-> ADP + UTP | cytosol | 2.7.4.6 | adk or ndk | -
NTPP8: Nucleoside triphosphate pyrophosphorylase (utp) | H2O + UTP -> H+ + Diphosphate + UMP | cytosol | 3.6.1.8, 3.6.1.9 | mazG | -
RNTR4c2: Ribonucleoside-triphosphate reductase (UTP) (flavodoxin) | 2 Flavodoxin reduced + 2 H+ + UTP -> DUTP + 2 Flavodoxin semi oxidized + H2O | cytosol | - | (fldA and fpr and nrdD and nrdG) or (fldB and fpr and nrdD and nrdG) or (fldA and nrdD) or (fldB and nrdD) | -
NTD10pp: 5'-nucleotidase (XMP) | H2O + Xanthosine 5'-phosphate -> Phosphate + Xanthosine | periplasm | 3.1.3.5 | ushA or aphA | -
NTD11pp: 5'-nucleotidase (IMP) | H2O + IMP -> Inosine + Phosphate | periplasm | 3.1.3.5, 3.1.3.99 | ushA or aphA | -
NTD12pp: 5'-nucleotidase (dIMP) (periplasm) | DIMP C10H12N4O7P + H2O -> Deoxyinosine + Phosphate | periplasm | - | ushA or aphA | -
NTD1pp: 5'-nucleotidase (dUMP) | DUMP + H2O -> Deoxyuridine + Phosphate | periplasm | 3.1.3.5, 3.1.3.89 | ushA or aphA | -
NTD2pp: 5'-nucleotidase (UMP) | H2O + UMP -> Phosphate + Uridine | periplasm | 3.1.3.5 | ushA or aphA | -
NTD3pp: 5'-nucleotidase (dCMP) | DCMP + H2O -> Deoxycytidine + Phosphate | periplasm | 3.1.3.5, 3.1.3.89 | ushA or aphA | -
NTD4: 5'-nucleotidase (CMP) | CMP + H2O -> Cytidine + Phosphate | cytosol | 3.1.3.5, 3.1.3.91 | surE | -
CYTD: Cytidine deaminase | Cytidine + H2O + H+ -> Ammonium + Uridine | cytosol | 3.5.4.5 | cdd | -
CYTDK2: Cytidine kinase (GTP) | Cytidine + GTP -> CMP + GDP + H+ | cytosol | 2.7.1.48, 2.7.1.213 | udk | -
NTD4pp: 5'-nucleotidase (CMP) | CMP + H2O -> Cytidine + Phosphate | periplasm | 3.1.3.5, 3.1.3.91 | ushA or aphA | -
NTD5pp: 5'-nucleotidase (dTMP) | DTMP + H2O -> Phosphate + Thymidine | periplasm | 3.1.3.35, 3.1.3.89, 3.1.3.5 | ushA or aphA | -
NTD6pp: 5'-nucleotidase (dAMP) | DAMP + H2O -> Deoxyadenosine + Phosphate | periplasm | 3.1.3.5, 3.1.3.89 | ushA or aphA | -
NNATr: Nicotinate-nucleotide adenylyltransferase | ATP + H+ + Nicotinate D-ribonucleotide <-> Deamino-NAD+ + Diphosphate | cytosol | 2.7.7.18, 2.7.7.1 | ybeN | -
NTD7: 5'-nucleotidase (AMP) | AMP + H2O -> Adenosine + Phosphate | cytosol | 3.1.3.5 | surE | -
ADA: Adenosine deaminase | Adenosine + H2O + H+ -> Inosine + Ammonium | cytosol | 3.5.4.4 | add | -
ADNK1: Adenosine kinase | Adenosine + ATP -> ADP + AMP + H+ | cytosol | 2.7.1.74, 2.7.1.20 | adk | -
NTD7pp: 5'-nucleotidase (AMP) | AMP + H2O -> Adenosine + Phosphate | periplasm | 3.1.3.5 | ushA or aphA | -
NTD8pp: 5'-nucleotidase (dGMP) | DGMP + H2O -> Deoxyguanosine + Phosphate | periplasm | 3.1.3.5, 3.1.3.89 | ushA or aphA | -
NTD9pp: 5'-nucleotidase (GMP) | GMP + H2O -> Guanosine + Phosphate | periplasm | 3.1.3.5 | ushA or aphA | -
NTP3: Nucleoside-triphosphatase (GTP) | GTP + H2O -> GDP + H+ + Phosphate | cytosol | 3.6.1.5, 3.6.5.5, 3.6.1.15, 3.6.5.3, 3.6.5.1, 3.6.5.2, 3.6.5.6, 3.6.5.4 | yjeQ | -
NTP3pp: Nucleoside-triphosphatase (GTP) (periplasm) | GTP + H2O -> GDP + H+ + Phosphate | periplasm | 3.6.1.5, 3.6.5.5, 3.6.1.15, 3.6.5.3, 3.6.5.1, 3.6.5.2, 3.6.5.6, 3.6.5.4 | appA | -
NTPP2: Nucleoside triphosphate pyrophosphorylase (gtp) | GTP + H2O -> GMP + H+ + Diphosphate | cytosol | 3.6.1.8, 3.6.1.-, 3.6.1.9 | mutT or mazG | -
NTPP6: Nucleoside triphosphate pyrophosphorylase (atp) | ATP + H2O -> AMP + H+ + Diphosphate | cytosol | 3.6.1.8, 3.6.1.9 | mazG | -
NTPTP2: Nucleoside triphosphate tripolyhydrolase | GTP + H2O -> Guanosine + Inorganic triphosphate | cytosol | - | dgt | -
RNDR1b: Ribonucleoside-diphosphate reductase (ADP) (glutaredoxin) | ADP + Glutaredoxin (reduced) -> DADP + Glutaredoxin (oxidized) + H2O | cytosol | - | (grxB and (nrdE and nrdF)) or (grxC and (nrdE and nrdF)) or (ydhD and (nrdE and nrdF)) or (grxA and (nrdE and nrdF)) | -
DADK_copy1: Deoxyadenylate kinase | ATP + DAMP <-> ADP + DADP | cytosol | 2.7.4.11, 2.7.4.13, 2.7.4.3 | adk | -
NDPK8: Nucleoside-diphosphate kinase (ATP:dADP) | ATP + DADP <-> ADP + DATP | cytosol | 2.7.4.6 | adk or ndk | -
DATPHs: DATP amine hydrolysis (spontaneous) | DATP + H2O + H+ -> DITP(4-) + Ammonium | cytosol | - | none (spontaneous) | -
NTP11: Nucleoside-triphosphatase (dITP) | DITP(4-) + H2O -> DIDP; 2'-deoxyinosine-5'-diphosphate(3-) + H+ + Phosphate | cytosol | - | yjjX | -
NTPP10: Nucleoside triphosphate pyrophosphorylase (ditp) | DITP(4-) + H2O -> DIMP C10H12N4O7P + H+ + Diphosphate | cytosol | 3.6.1.66, 3.6.1.- | yggV | -
NTD12: 5'-nucleotidase (dIMP) | DIMP C10H12N4O7P + H2O -> Deoxyinosine + Phosphate | cytosol | - | yfbR or surE | -
NTPP5: Nucleoside triphosphate pyrophosphorylase (datp) | DATP + H2O -> DAMP + H+ + Diphosphate | cytosol | 3.6.1.19, 3.6.1.9 | mazG or ntpA | -
NTD6: 5'-nucleotidase (dAMP) | DAMP + H2O -> Deoxyadenosine + Phosphate | cytosol | 3.1.3.5, 3.1.3.89 | yfbR or surE | -
DADA: Deoxyadenosine deaminase | Deoxyadenosine + H2O + H+ -> Deoxyinosine + Ammonium | cytosol | 3.5.4.4 | add | -
RNDR2: Ribonucleoside-diphosphate reductase (GDP) | GDP + Reduced thioredoxin -> DGDP + H2O + Oxidized thioredoxin | cytosol | 1.17.4.1 | ((nrdA and nrdB) and trxA) or ((nrdA and nrdB) and trxC) | -
DGK1: Deoxyguanylate kinase (dGMP:ATP) | ATP + DGMP <-> ADP + DGDP | cytosol | 2.7.4.13, 2.7.4.12, 2.7.4.8 | gmk | -
NDPK5: Nucleoside-diphosphate kinase (ATP:dGDP) | ATP + DGDP <-> ADP + DGTP | cytosol | 2.7.4.6 | adk or ndk | -
NTPP1: Nucleoside triphosphate pyrophosphorylase (dgtp) | DGTP + H2O -> DGMP + H+ + Diphosphate | cytosol | 3.6.1.-, 3.6.1.19, 3.6.1.9 | mutT or mazG | -
NTD8: 5'-nucleotidase (dGMP) | DGMP + H2O -> Deoxyguanosine + Phosphate | cytosol | 3.1.3.5, 3.1.3.89 | yfbR or surE | -
NTPTP1: Nucleoside triphosphate tripolyhydrolase | DGTP + H2O -> Deoxyguanosine + Inorganic triphosphate | cytosol | 3.1.5.1 | dgt | -
RNDR2b: Ribonucleoside-diphosphate reductase (GDP) (glutaredoxin) | GDP + Glutaredoxin (reduced) -> DGDP + Glutaredoxin (oxidized) + H2O | cytosol | - | (grxA and (nrdE and nrdF)) or (grxC and (nrdE and nrdF)) or (grxB and (nrdE and nrdF)) or (ydhD and (nrdE and nrdF)) | -
RNDR4: Ribonucleoside-diphosphate reductase (UDP) | Reduced thioredoxin + UDP -> DUDP + H2O + Oxidized thioredoxin | cytosol | 1.17.4.1 | ((nrdA and nrdB) and trxA) or ((nrdA and nrdB) and trxC) | -
RNDR4b: Ribonucleoside-diphosphate reductase (UDP) (glutaredoxin) | Glutaredoxin (reduced) + UDP -> DUDP + Glutaredoxin (oxidized) + H2O | cytosol | - | (grxA and (nrdE and nrdF)) or (grxB and (nrdE and nrdF)) or (grxC and (nrdE and nrdF)) or (ydhD and (nrdE and nrdF)) | -
RNTR1c2: Ribonucleoside-triphosphate reductase (ATP) (flavodoxin) | ATP + 2 Flavodoxin reduced + 2 H+ -> DATP + 2 Flavodoxin semi oxidized + H2O | cytosol | - | (fldA and fpr and nrdD and nrdG) or (fldB and fpr and nrdD and nrdG) or (fldA and nrdD) or (fldB and nrdD) | -
RNTR2c2: Ribonucleoside-triphosphate reductase (GTP) (flavodoxin) | 2 Flavodoxin reduced + GTP + 2 H+ -> DGTP + 2 Flavodoxin semi oxidized + H2O | cytosol | - | (fldA and fpr and nrdD and nrdG) or (fldB and fpr and nrdD and nrdG) or (fldA and nrdD) or (fldB and nrdD) | -
RNDR1: Ribonucleoside-diphosphate reductase (ADP) | ADP + Reduced thioredoxin -> DADP + H2O + Oxidized thioredoxin | cytosol | 1.17.4.1 | ((nrdA and nrdB) and trxC) or ((nrdA and nrdB) and trxA) | -

Genes: cpdB, add, yicP, adk, cyaA, yrfE, yqiE, apt, apaH, lysS, cdd, udk, tmk, preA, SBO_0995, tdk, deoA, deoD, dut, cmk, dcd, gmk, gsk, yaaF, gpt, hpt, ydfG, ndk, yfbR, surE, yjjG, SBO_3119, ygeT, SBO_3117, ushA, aphA, ybeN, yjeQ, yjjX, appA, mutT, mazG, yggV, SBO_1330, ntpA, dgt, SBO_1568, grxB, nrdE, nrdF, grxC, ydhD, grxA, nrdA, nrdB, trxA, trxC, udp, fldA, fpr, nrdD, nrdG, fldB, thyA, pyrH, upp, xapA